Metabolic Profiling and Gene Expression Analysis Unveil Differences in Flavonoid and Lipid Metabolisms Between ‘Huapi’ Kumquat (Fortunella crassifolia Swingle) and Its Wild Type
Metabolic Profiling and Gene Expression Analysis Unveil Differences in Flavonoid and Lipid Metabolisms Between ‘Huapi’ Kumquat (Fortunella crassifolia Swingle) and Its Wild Type. Qiaoli Ma, et al. Front Plant Sci. 2021;12:759968. PMC8675212, F5

Expression profiles of genes from the flavonoid biosynthesis pathway in the peel and flesh of kumquat fruits. The color scale from green (low) to red (high) represents the values of the log2 ratio (HP/RA) at 90, 150, and 210 DAF. The differentially expressed genes are highlighted in blue. PAL, phenylalanine ammonia-lyase; C4H, trans-cinnamate 4-monooxygenase; 4CL, 4-coumarate-CoA ligase; CHS, chalcone synthase; CHI, chalcone isomerase; 1,2-Rhat, 1,2-rhamnosyltransferase; F3′H, flavonoid 3′-monooxygenase; F3H, flavanone 3-dioxygenase; FLS, flavonol synthase; DFR, dihydroflavonol 4-reductase; ANS, anthocyanidin synthase; LAR, leucocyanidin reductase; UFGT, UDP-glucose flavonoid 3-O-glucosyltransferase; UGT, UDP-glycosyltransferase; 1,6-Rhat, 1,6-rhamnosyltransferase; 7-Glct, flavanone 7-O-glucosyltransferase; 3-Glct, anthocyanidin 3-O-glucosyltransferase; FNS, flavone synthase; F3′5′H, flavanoid 3′,5′-hydroxylase; OMT, O-methyltransferase.
